AZD 7545
Homo sapiens, Comparative Toxicogenomics Database, MeSH C523124

AZD 7545 results in increased activity of protein:
- PDK3, PDK4 (PMID 25404640)

AZD 7545 results in decreased phosphorylation of protein:
- PDHA1 (PMID 25404640)
